Pathway: thiamine diphosphate biosynthesis
Organism: Desulforudis audaxviator (strain MP104C)

Class: Cofactor biosynthesis

Member: Phosphomethylpyrimidine synthase, gene thiC (Daud_2018), UniProt B1I672, EC 4.1.99.17
  5-amino-1-(5-phospho-beta-D-ribosyl)imidazole + S-adenosyl-L-methionine = 4-amino-2-methyl-5-(phosphooxymethyl)pyrimidine + CO + 5'-deoxyadenosine + formate + L-methionine + 3 H(+) [RHEA:24840]
  Cofactors: [4Fe-4S] cluster
  Function: Catalyzes the synthesis of the hydroxymethylpyrimidine phosphate (HMP-P) moiety of thiamine from aminoimidazole ribotide (AIR) in a radical S-adenosyl-L-methionine (SAM)-dependent reaction.
  Evidence for the pathway: by sequence model

Sub-pathway: 4-methyl-5-(2-phosphoethyl)-thiazole from 5-(2-hydroxyethyl)-4-methylthiazole
Step 1 of 1: Hydroxyethylthiazole kinase, gene thiM (Daud_0479), UniProt B1I1S3, EC 2.7.1.50
  5-(2-hydroxyethyl)-4-methylthiazole + ATP = 4-methyl-5-(2-phosphooxyethyl)-thiazole + ADP + H(+) [RHEA:24212]
  Cofactors: Mg(2+)
  Evidence for the pathway: by sequence model
